A logical model (Homo sapiens)

- EGFR: symbol qual_EGFR; KEGG hsa:1436; KEGG hsa:1956; KEGG hsa:2065; KEGG hsa:2066; KEGG hsa:2261; KEGG hsa:2263; KEGG hsa:2264; KEGG hsa:2321. Original Kegg Entry Description for “CSF1R, C-FMS, CD115, CSFR, FIM2, FMS”: colony stimulating factor 1 receptor (EC:2.7.10.1) Description for “EGFR, ERBB, ERBB1, HER1, PIG61, mENA”: epidermal growth factor receptor Description for “ERBB3, ErbB-3, HER3, LCCS2, MDA-BF-1, MGC88033, c-erbB-3, c-erbB3, erbB3-S, p180-ErbB3, p45-sErbB3, p85-sErbB3”: v-erb-b2 erythroblastic leukemia viral oncogene homolog 3 (avian) (EC:2.7.10.1) Description for “ERBB4, HER4, MGC138404, p180erbB4”: v-erb-a erythroblastic leukemia viral oncogene homolog 4 (avian) (EC:2.7.10.1) Description for “FGFR3, ACH, CD333, CEK2,
- SH3KBP1: symbol qual_SH3KBP1; KEGG hsa:30011; GeneID 30011; OMIM:300374; Ensembl ENSG00000147010; UniProt Q96B97 SH3KBP1; UniProt Q5JPT5 SH3KBP1; UniProt B7Z1D5 SH3KBP1; UniProt Q5JPT4 SH3KBP1. Original Kegg Entry Description for “SH3KBP1, CD2BP3, CIN85, GIG10, HSB-1, HSB1, MIG18”: SH3-domain kinase binding protein 1
- SH3GL: symbol qual_SH3GL; KEGG hsa:51100; KEGG hsa:56904; KEGG hsa:6455; KEGG hsa:6456; KEGG hsa:6457; GeneID 51100; GeneID 56904; GeneID 6455. Original Kegg Entry Description for “SH3GLB1, Bif-1, KIAA0491, PPP1R70, dJ612B15.2”: SH3-domain GRB2-like endophilin B1 Description for “SH3GLB2, KIAA1848, PP6569, PP9455”: SH3-domain GRB2-like endophilin B2 Description for “SH3GL1, CNSA1, EEN, MGC111371, SH3D2B, SH3P8”: SH3-domain GRB2-like 1 Description for “SH3GL2, CNSA2, EEN-B1, FLJ20276, FLJ25015, SH3D2A, SH3P4”: SH3-domain GRB2-like 2 Description for “SH3GL3, CNSA3, EEN-2B-L3, EEN-B2, HsT19371, SH3D2C, SH3P13”: SH3-domain GRB2-like 3
- GRK6: symbol qual_GRK6; KEGG hsa:131890; KEGG hsa:156; KEGG hsa:157; KEGG hsa:2868; KEGG hsa:2869; KEGG hsa:2870; KEGG hsa:6011; GeneID 131890. Original Kegg Entry Description for “GRK7, GPRK7”: G protein-coupled receptor kinase 7 (EC:2.7.11.14 2.7.11.16) Description for “ADRBK1, BARK1, BETA-ARK1, FLJ16718, GRK2”: adrenergic, beta, receptor kinase 1 (EC:2.7.11.15) Description for “ADRBK2, BARK2, GRK3”: adrenergic, beta, receptor kinase 2 (EC:2.7.11.15) Description for “GRK4, GPRK2L, GPRK4, GRK4a, IT11”: G protein-coupled receptor kinase 4 (EC:2.7.11.16) Description for “GRK5, FLJ39780, GPRK5”: G protein-coupled receptor kinase 5 (EC:2.7.11.16) Description for “GRK6, FLJ32135, GPRK6”: G protein-coupled receptor kinase 6 (EC:2.7.11.16)
- ARRB: symbol qual_ARRB; KEGG hsa:408; KEGG hsa:409; GeneID 408; GeneID 409; OMIM:107940; OMIM:107941; Ensembl ENSG00000137486; Ensembl ENSG00000141480. Original Kegg Entry Description for “ARRB1, ARB1, ARR1”: arrestin, beta 1 Description for “ARRB2, ARB2, ARR2, BARR2, DKFZp686L0365”: arrestin, beta 2
- EEA1: symbol qual_EEA1; KEGG hsa:8411; GeneID 8411; OMIM:605070; Ensembl ENSG00000102189; UniProt Q15075 EEA1; hgnc HGNC:3185. Original Kegg Entry Description for “EEA1, MST105, MSTP105, ZFYVE2”: early endosome antigen 1
- RAB11FIP: symbol qual_RAB11FIP; KEGG hsa:22841; KEGG hsa:26056; KEGG hsa:80223; KEGG hsa:84440; KEGG hsa:9727; GeneID 22841; GeneID 26056; GeneID 80223. Original Kegg Entry Description for “RAB11FIP2, KIAA0941, Rab11-FIP2, nRip11”: RAB11 family interacting protein 2 (class I) Description for “RAB11FIP5, DKFZp434H018, GAF1, KIAA0857, RIP11, pp75”: RAB11 family interacting protein 5 (class I) Description for “RAB11FIP1, DKFZp686E2214, FLJ22524, FLJ22622, MGC78448, NOEL1A, RCP, rab11-FIP1”: RAB11 family interacting protein 1 (class I) Description for “RAB11FIP4, FLJ00131, KIAA1821, MGC11316, MGC126566, RAB11-FIP4”: RAB11 family interacting protein 4 (class II) Description for “RAB11FIP3, CART1, KIAA0665, Rab11-FIP3”: RAB11 family interacting prot
- PLD: symbol qual_PLD; KEGG hsa:5337; KEGG hsa:5338; GeneID 5337; GeneID 5338; OMIM:602382; OMIM:602384; Ensembl ENSG00000075651; Ensembl ENSG00000129219. Original Kegg Entry Description for “PLD1”: phospholipase D1, phosphatidylcholine-specific (EC:3.1.4.4) Description for “PLD2”: phospholipase D2 (EC:3.1.4.4)
- PIP5K: symbol qual_PIP5K; KEGG hsa:138429; KEGG hsa:23396; KEGG hsa:8394; KEGG hsa:8395; GeneID 138429; GeneID 23396; GeneID 8394; GeneID 8395. Original Kegg Entry Description for “PIP5KL1, MGC46424, PIPKH, bA203J24.5”: phosphatidylinositol-4-phosphate 5-kinase-like 1 (EC:2.7.1.68) Description for “PIP5K1C, KIAA0589, LCCS3, PIP5K-GAMMA, PIP5Kgamma, PIPKIg_v4”: phosphatidylinositol-4-phosphate 5-kinase, type I, gamma (EC:2.7.1.68) Description for “PIP5K1A”: phosphatidylinositol-4-phosphate 5-kinase, type I, alpha (EC:2.7.1.68) Description for “PIP5K1B, MSS4, STM7”: phosphatidylinositol-4-phosphate 5-kinase, type I, beta (EC:2.7.1.68)
- RABEP1: symbol qual_RABEP1; KEGG hsa:9135; GeneID 9135; OMIM:603616; Ensembl ENSG00000029725; UniProt Q15276 RABEP1; hgnc HGNC:17677. Original Kegg Entry Description for “RABEP1, RAB5EP, RABPT5”: rabaptin, RAB GTPase binding effector protein 1
- PSD: symbol qual_PSD; KEGG hsa:23096; KEGG hsa:23362; KEGG hsa:23550; KEGG hsa:440073; KEGG hsa:5662; KEGG hsa:84249; KEGG hsa:9922; GeneID 23096. Original Kegg Entry Description for “IQSEC2, BRAG1, KIAA0522, MRX1”: IQ motif and Sec7 domain 2 Description for “PSD3, DKFZp761K1423, EFA6R, HCA67”: pleckstrin and Sec7 domain containing 3 Description for “PSD4, EFA6B, FLJ36237, FLJ37279, TIC”: pleckstrin and Sec7 domain containing 4 Description for “IQSEC3, KIAA1110, MGC30156”: IQ motif and Sec7 domain 3 Description for “PSD, KIAA2011, PSD1, TYL”: pleckstrin and Sec7 domain containing Description for “PSD2, DKFZp761B0514”: pleckstrin and Sec7 domain containing 2 Description for “IQSEC1, ARF-GEP100, ARFGEP100, BRAG2, GEP100, KIAA0763”: IQ moti
- GIT1: symbol qual_GIT1; KEGG hsa:116983; KEGG hsa:116984; KEGG hsa:116985; KEGG hsa:116986; KEGG hsa:116987; KEGG hsa:23527; KEGG hsa:26286; KEGG hsa:28964. Original Kegg Entry Description for “ACAP3, CENTB5, KIAA1716”: ArfGAP with coiled-coil, ankyrin repeat and PH domains 3 Description for “ARAP2, CENTD1, FLJ13675, FLJ44916, KIAA0580, PARX”: ArfGAP with RhoGAP domain, ankyrin repeat and PH domain 2 Description for “ARAP1, CENTD2, KIAA0782”: ArfGAP with RhoGAP domain, ankyrin repeat and PH domain 1 Description for “AGAP2, CENTG1, FLJ16430, GGAP2, KIAA0167, PIKE”: ArfGAP with GTPase domain, ankyrin repeat and PH domain 2 Description for “AGAP1, AGAP-1, CENTG2, GGAP1, KIAA1099, MGC71657, cnt-g2”: ArfGAP with GTPase domain, ankyrin repeat and PH dom
- Phosphatidylinositol signaling system: symbol qual_Phosphatidylinositol_signaling_system; KEGG hsa04070. Original Kegg Entry Phosphatidylinositol signaling system - Homo sapiens (human)
- EHD3: symbol qual_EHD3; KEGG hsa:30845; GeneID 30845; OMIM:605891; Ensembl ENSG00000013016; UniProt Q9NZN3 EHD3; UniProt B4DFR5 EHD3; hgnc HGNC:3244. Original Kegg Entry Description for “EHD3, PAST3”: EH-domain containing 3
- EHD1: symbol qual_EHD1; KEGG hsa:10938; GeneID 10938; OMIM:605888; Ensembl ENSG00000110047; UniProt Q9H4M9 EHD1; UniProt B2R5U3; hgnc HGNC:3242. Original Kegg Entry Description for “EHD1, FLJ42622, FLJ44618, H-PAST, HPAST1, PAST, PAST1”: EH-domain containing 1
- RAB4A: symbol qual_RAB4A; KEGG hsa:5867; GeneID 5867; OMIM:179511; Ensembl ENSG00000168118; UniProt P20338 RAB4A; hgnc HGNC:9781. Original Kegg Entry Description for “RAB4A, HRES-1/RAB4, RAB4”: RAB4A, member RAS oncogene family
- EHD4: symbol qual_EHD4; KEGG hsa:30844; GeneID 30844; OMIM:605892; Ensembl ENSG00000103966; UniProt Q9H223 EHD4; UniProt A8K9B9; hgnc HGNC:3245. Original Kegg Entry Description for “EHD4, PAST4”: EH-domain containing 4
- EHD2: symbol qual_EHD2; KEGG hsa:30846; GeneID 30846; OMIM:605890; Ensembl ENSG00000024422; UniProt Q9NZN4 EHD2; hgnc HGNC:3243. Original Kegg Entry Description for “EHD2, FLJ96617, PAST2”: EH-domain containing 2
- ZFYVE20: symbol qual_ZFYVE20; KEGG hsa:64145; GeneID 64145; OMIM:609511; Ensembl ENSG00000131381; UniProt Q9H1K0 RBSN; hgnc HGNC:20759. Original Kegg Entry Description for “ZFYVE20, FLJ34993, MGC126210, Rabenosyn-5”: zinc finger, FYVE domain containing 20
- RUFY1: symbol qual_RUFY1; KEGG hsa:80230; GeneID 80230; OMIM:610327; Ensembl ENSG00000176783; UniProt Q96T51 RUFY1; hgnc HGNC:19760. Original Kegg Entry Description for “RUFY1, FLJ22251, RABIP4, ZFYVE12”: RUN and FYVE domain containing 1
- VPS45: symbol qual_VPS45; KEGG hsa:11311; GeneID 11311; OMIM:610035; Ensembl ENSG00000136631; UniProt Q9NRW7 VPS45; hgnc HGNC:14579. Original Kegg Entry Description for “VPS45, H1, H1VPS45, VPS45A, VPS45B, VPS54A, VSP45, VSP45A”: vacuolar protein sorting 45 homolog (S. cerevisiae)
- HLA-: symbol qual_HLA; KEGG hsa:3105; KEGG hsa:3106; KEGG hsa:3107; KEGG hsa:3133; KEGG hsa:3134; KEGG hsa:3135; KEGG hsa:652614; GeneID 3105. Original Kegg Entry Description for “HLA-A, FLJ26655, HLAA”: major histocompatibility complex, class I, A Description for “HLA-B, AS, HLAB, MGC111087, SPDA1”: major histocompatibility complex, class I, B Description for “HLA-C, D6S204, FLJ27082, HLA-JY3, HLC-C, PSORS1”: major histocompatibility complex, class I, C Description for “HLA-E, DKFZp686P19218, EA1.2, EA2.1, HLA-6.2, MHC, QA1”: major histocompatibility complex, class I, E Description for “HLA-F, CDA12, HLA-5.4, HLA-CDA12, HLAF”: major histocompatibility complex, class I, F Description for “HLA-G, MHC-G”: major histocompatibility compl
- RAB7A: symbol qual_RAB7A; KEGG hsa:7879; GeneID 7879; OMIM:602298; Ensembl ENSG00000075785; UniProt P51149 RAB7A; hgnc HGNC:9788. Original Kegg Entry Description for “RAB7A, FLJ20819, PRO2706, RAB7”: RAB7A, member RAS oncogene family
- TGFB: symbol qual_TGFB; KEGG hsa:7040; KEGG hsa:7042; KEGG hsa:7043; GeneID 7040; GeneID 7042; GeneID 7043; OMIM:190180; OMIM:190220. Original Kegg Entry Description for “TGFB1, CED, DPD1, LAP, TGFB, TGFbeta”: transforming growth factor, beta 1 Description for “TGFB2, MGC116892, TGF-beta2”: transforming growth factor, beta 2 Description for “TGFB3, ARVD, FLJ16571, TGF-beta3”: transforming growth factor, beta 3
- TGFBR: symbol qual_TGFBR; KEGG hsa:7046; KEGG hsa:7048; GeneID 7046; GeneID 7048; OMIM:190181; OMIM:190182; Ensembl ENSG00000106799; Ensembl ENSG00000163513. Original Kegg Entry Description for “TGFBR1, AAT5, ACVRLK4, ALK-5, ALK5, LDS1A, LDS2A, MSSE, SKR4, TGFR-1”: transforming growth factor, beta receptor 1 (EC:2.7.11.30) Description for “TGFBR2, AAT3, FAA3, LDS1B, LDS2B, MFS2, RIIC, TAAD2, TGFR-2, TGFbeta-RII”: transforming growth factor, beta receptor II (70/80kDa)
- ZFYVE: symbol qual_ZFYVE; KEGG hsa:9372; KEGG hsa:9765; GeneID 9372; GeneID 9765; OMIM:603755; OMIM:608880; Ensembl ENSG00000157077; Ensembl ENSG00000039319. Original Kegg Entry Description for “ZFYVE9, MADHIP, NSP, SARA, SMADIP”: zinc finger, FYVE domain containing 9 Description for “ZFYVE16, DKFZp686E13162, ENDOFIN, KIAA0305, PPP1R69”: zinc finger, FYVE domain containing 16
- SMAD: symbol qual_SMAD; KEGG hsa:4087; KEGG hsa:4088; GeneID 4087; GeneID 4088; OMIM:601366; OMIM:603109; Ensembl ENSG00000175387; Ensembl ENSG00000166949. Original Kegg Entry Description for “SMAD2, JV18, JV18-1, MADH2, MADR2, MGC22139, MGC34440, hMAD-2, hSMAD2”: SMAD family member 2 Description for “SMAD3, DKFZp586N0721, DKFZp686J10186, HSPC193, HsT17436, JV15-2, LDS1C, MADH3, MGC60396”: SMAD family member 3
- TGF-beta signaling pathway: symbol qual_TGFbeta_signaling_pathway; KEGG hsa04350; GO:0007179. Original Kegg Entry TGF-beta signaling pathway - Homo sapiens (human)
- PML: symbol qual_PML; KEGG hsa:5371; KEGG hsa:652346; GeneID 5371; OMIM:102578; Ensembl ENSG00000140464; UniProt P29590 PML; UniProt E9PBR7 PML; hgnc HGNC:9113. Original Kegg Entry Description for “PML, MYL, PP8675, RNF71, TRIM19”: promyelocytic leukemia
- SMURF: symbol qual_SMURF; KEGG hsa:57154; KEGG hsa:64750; GeneID 57154; GeneID 64750; OMIM:605568; OMIM:605532; Ensembl ENSG00000198742; Ensembl ENSG00000108854. Original Kegg Entry Description for “SMURF1, KIAA1625”: SMAD specific E3 ubiquitin protein ligase 1 Description for “SMURF2, DKFZp686F0270, MGC138150”: SMAD specific E3 ubiquitin protein ligase 2
- SMAD: symbol qual_SMAD_1; KEGG hsa:4091; KEGG hsa:4092; GeneID 4091; GeneID 4092; OMIM:602931; OMIM:602932; Ensembl ENSG00000137834; Ensembl ENSG00000101665. Original Kegg Entry Description for “SMAD6, HsT17432, MADH6, MADH7”: SMAD family member 6 Description for “SMAD7, CRCS3, FLJ16482, MADH7, MADH8”: SMAD family member 7
- CAV: symbol qual_CAV; KEGG hsa:857; KEGG hsa:858; KEGG hsa:859; GeneID 857; GeneID 858; GeneID 859; OMIM:601047; OMIM:601048. Original Kegg Entry Description for “CAV1, BSCL3, CGL3, MSTP085, VIP21, CAV”: caveolin 1, caveolae protein, 22kDa Description for “CAV2, CAV, MGC12294”: caveolin 2 Description for “CAV3, LGMD1C, LQT9, MGC126100, MGC126101, MGC126129, VIP-21, VIP21”: caveolin 3
- IL2R: symbol qual_IL2R; KEGG hsa:3559; KEGG hsa:3560; KEGG hsa:3561; GeneID 3559; GeneID 3560; GeneID 3561; OMIM:147730; OMIM:146710. Original Kegg Entry Description for “IL2RA, CD25, IDDM10, IL2R, TCGFR”: interleukin 2 receptor, alpha Description for “IL2RB, CD122, IL15RB, P70-75”: interleukin 2 receptor, beta Description for “IL2RG, CD132, CIDX, IL-2RG, IMD4, P64, SCIDX, SCIDX1”: interleukin 2 receptor, gamma
- RHOA: symbol qual_RHOA; KEGG hsa:387; GeneID 387; OMIM:165390; Ensembl ENSG00000067560; UniProt P61586 RHOA; UniProt Q9BVT0; hgnc HGNC:667. Original Kegg Entry Description for “RHOA, ARH12, ARHA, RHO12, RHOH12”: ras homolog gene family, member A
- CBL: symbol qual_CBL; KEGG hsa:23624; KEGG hsa:867; KEGG hsa:868; GeneID 23624; GeneID 867; GeneID 868; OMIM:608453; OMIM:165360. Original Kegg Entry Description for “CBLC, CBL-3, CBL-SL, RNF57”: Cas-Br-M (murine) ecotropic retroviral transforming sequence c Description for “CBL, C-CBL, CBL2, NSLL, RNF55”: Cas-Br-M (murine) ecotropic retroviral transforming sequence Description for “CBLB, Cbl-b, DKFZp686J10223, DKFZp779A0729, DKFZp779F1443, FLJ36865, FLJ41152, RNF56”: Cas-Br-M (murine) ecotropic retroviral transforming sequence b
- GM1: symbol qual_GM1; KEGG G00110; EC 2.4.1.62; EC 2.4.99.4. Original Kegg Entry GM1 Mass: 980.9 (Cer)
- Folate: symbol qual_Folate; KEGG C00504; CHEBI:27470. Original Kegg Entry Folic acid All given names: Folate Pteroylglutamic acid Folic acid Formula: C19H19N7O6
- FOLR: symbol qual_FOLR; KEGG hsa:2348; KEGG hsa:2350; KEGG hsa:2352; KEGG hsa:390243; GeneID 2348; GeneID 2350; GeneID 2352; GeneID 390243. Original Kegg Entry Description for “FOLR1, FBP, FOLR”: folate receptor 1 (adult) Description for “FOLR2, BETA-HFR, FBP/PL-1, FR-BETA, FR-P3”: folate receptor 2 (fetal) Description for “FOLR3, FR-G, FR-gamma, gamma-hFR”: folate receptor 3 (gamma) Description for “FOLR4, Folbp3”: folate receptor 4 (delta) homolog (mouse)
- Phosphatidylinositol-4,5-bisphosphate: symbol qual_Phosphatidylinositol45bisphosphate; KEGG C04637; CHEBI:18348. Original Kegg Entry 1,2-Diacyl-sn-glycero-3-phospho-(1'-myo-inositol-4',5'-bisphosphate) All given names: 1-Phosphatidyl-D-myo-inositol 4,5-bisphosphate 1-Phosphatidyl-1D-myo-inositol 4,5-bisphosphate Phosphatidyl-myo-inositol 4,5-bisphosphate Phosphatidylinositol-4,5-bisphosphate 1,2-Diacyl-sn-glycero-3-phospho-(1'-myo-inositol-4',5'-bisphosphate) Formula: C11H19O19P3R2
- CHMP7: symbol qual_CHMP7; KEGG hsa:91782; GeneID 91782; OMIM:611130; Ensembl ENSG00000147457; UniProt Q8WUX9 CHMP7; UniProt B3KUH0; hgnc HGNC:28439. Original Kegg Entry Description for “CHMP7, MGC29816”: charged multivesicular body protein 7

Logical rules
- EGFR: 
   inputs: CBLC (regulates)
- ADRB3: 
   inputs: GRK6 (regulates)
- EGFR: 
   inputs: EPN (regulates)
- EGFR: 
   inputs: EPS15 (regulates)
- EGFR: 
   inputs: SH3KBP1 (regulates)
- EGFR: 
   inputs: SH3GL (regulates)
- LDLR: 
   inputs: LDLRAP1 (regulates)
- LDLR: 
   inputs: DAB2 (regulates)
- ADRB3: 
   inputs: ARRB (regulates)
- ZFYVE20: 
   inputs: RAB5 (regulates)
- RABEP1: 
   inputs: RAB5 (regulates)
- RAB5: 
   inputs: EEA1 (regulates)
- RAB4A: 
   inputs: RABEP1 (regulates)
- RAB4A: 
   inputs: ZFYVE20 (regulates)
- RUFY1: 
   inputs: RAB4A (regulates)
- ZFYVE20: 
   inputs: EHD3 (regulates)
- EHD1: 
   inputs: ZFYVE20 (regulates)
- RAB11FIP: 
   inputs: EHD1 (regulates)
- RAB11: 
   inputs: RAB11FIP (regulates)
- PDCD6IP: 
   inputs: FAM125 (regulates)
- CHMP4: 
   inputs: FAM125 (regulates)
- PDCD6IP: 
   inputs: CHMP4 (regulates)
- STAM: 
   inputs: HGS (regulates)
- VPS37: 
   inputs: TSG101 (regulates)
- VPS28: 
   inputs: TSG101 (regulates)
- FAM125: 
   inputs: TSG101 (regulates)
- VPS36: 
   inputs: SNF8 (regulates)
- VPS25: 
   inputs: SNF8 (regulates)
- CHMP6: 
   inputs: SNF8 (regulates)
- CHMP4: 
   inputs: SNF8 (regulates)
- CHMP3: 
   inputs: SNF8 (regulates)
- CHMP2: 
   inputs: SNF8 (regulates)
- VTA1: 
   inputs: VPS4 (regulates)
- VTA1: 
   inputs: CHMP1B (regulates)
- VPS4: 
   inputs: CHMP1B (regulates)
- VPS4: 
   inputs: CHMP5 (regulates)
- CHMP2: 
   inputs: CHMP1B (regulates)

This is Endocytosis (SBML model, repository biomodels-net/path2models).

Organism: Homo sapiens
Annotated as: KEGG hsa04144, GO:0006897

Model of “Endocytosis” in “Homo sapiens (human)”
Endocytosis is a mechanism for cells to remove ligands, nutrients, and plasma membrane (PM) proteins, and lipids from the cell surface, bringing them into the cell interior. Transmembrane proteins entering through clathrin-dependent endocytosis (CDE) have sequences in their cytoplasmic domains that bind to the APs (adaptor-related protein complexes) and enable their rapid removal from the PM. In addition to APs and clathrin, there are numerous accessory proteins including dynamin. Depending on the various proteins that enter the endosome membrane, these cargoes are sorted to distinct destinations. Some cargoes, such as nutrient receptors, are recycled back to the PM. Ubiquitylated membrane proteins, such as activated growth-factor receptors, are sorted into intraluminal vesicles and eventually end up in the lysosome lumen via multivesicular endosomes (MVEs). There are distinct mechanisms of clathrin-independent endocytosis (CIE) depending upon the cargo and the cell type.
Original Entry
KGML comment: “Creation date: May 27, 2011 12:03:55 +0900 (GMT+09:00)”
KGML version was: 0.71 (part 2 of 2)